AcnR - Corynebacteriaceae
Corynebacteriaceae, RegPrecise 3

Biological process: Tricarboxylic acid cycle
Effector: Citrate
Regulator family: TetR
Regulator type: Transcription factor
Regulation mode: repressor
Genomes: Corynebacterium efficiens YS-314 (1 genes); Corynebacterium glutamicum ATCC 13032 (2 genes); Corynebacterium diphtheriae NCTC 13129 (2 genes); Corynebacterium jeikeium K411 (2 genes); Corynebacterium urealyticum DSM 7109 (2 genes); Corynebacterium aurimucosum ATCC 700975 (2 genes); Corynebacterium amycolatum SK46 (2 genes); Corynebacterium kroppenstedtii DSM 44385 (2 genes)
Most common sites: CAGAACGATCGTACTG, CAGAACGCTTGTACTG, CATTACAACCGTACTG, CAGAACAATCGTACTG, GCGAATTTCTGTACGG, CAGAACGCCCGTACTG

Regulated gene orthologs, most conserved first:
- acnA (Aconitate hydratase (EC 4.2.1.3)): 8 of 8 genomes (CE1661, cg1737, DIP1283, jk0969, cur_1021, cauri_1236, CORAM0001_0960, ckrop_0938)
- acnR (Aconitase gene transcriptional regulator AcnR, TetR family): 7 of 8 genomes (cg1738, DIP1284, jk0970, cur_1020, cauri_1235, CORAM0001_0959, ckrop_0939)
